MNXR168418: reaction in the MetaNetX namespace

Reaction: Na(+) [side 1] + 1-(4Z,7Z,10Z,13Z,16Z,19Z-docosahexaenoyl)-sn-glycero-3-phosphocholine [side 1] = Na(+) [side 2] + 1-(4Z,7Z,10Z,13Z,16Z,19Z-docosahexaenoyl)-sn-glycero-3-phosphocholine [side 2]
Mass and charge balanced. Transport between compartments.
Compounds:
- Na(+) (MNXM27; chebi:29101), Na, charge 1, SMILES [Na+]
- 1-(4Z,7Z,10Z,13Z,16Z,19Z-docosahexaenoyl)-sn-glycero-3-phosphocholine (MNXM60767; chebi:73873), C30H50NO7P, charge 0, SMILES CC/C=C\C/C=C\C/C=C\C/C=C\C/C=C\C/C=C\CCC(=O)OC[C@@H](O)COP(=O)([O-])OCC[N+](C)(C)C

The same reaction in each source database:
- Rhea 43860: 1-(4Z,7Z,10Z,13Z,16Z,19Z-docosahexaenoyl)-sn-glycero-3-phosphocholine(in) + Na(+)(in) = 1-(4Z,7Z,10Z,13Z,16Z,19Z-docosahexaenoyl)-sn-glycero-3-phosphocholine(out) + Na(+)(out)
